MNXR206827: reaction in the MetaNetX namespace

Reaction: adenosine 3',5'-bisphosphate + keratan sulfate II (core 4-linked) + H(+) = 3'-phosphoadenylyl sulfate + keratan sulfate II biosynthesis, precursor 10
Mass and charge balanced.

The same reaction in each source database:
- VMH S6T18g: keratan sulfate II biosynthesis, precursor 10 + Phosphoadenosine phosphosulfate => h + adenosine 3,5-bismonophosphate(4-) + keratan sulfate II (core 4-linked)
